CDC42EP2: pathway-derived functional interactions
Reactome functional interaction network. Organism: Homo sapiens.

- CDC42EP2 is acted on by [catalysis] MAPK6, MAPKAPK5, SEPTIN7.
- CDC42EP2 is functionally linked, without direction, to [same complex, shared input] CDC42.